Left side:
- 1-octadecanoyl-2-(5Z,8Z,11Z,14Z)-eicosatetraenoyl-sn-glycero-3-phospho-1D-myo-inositol 4,5-bisphosphate [1-stearoyl-2-arachidonoyl-sn-glycero-3-phospho-1D-myo-inositol 4,5-biphosphate(5−)]: CHEBI:77137; formula C47H80O19P3, charge -5; SMILES CCCCC/C=C\C/C=C\C/C=C\C/C=C\CCCC(=O)O[C@H](COC(=O)CCCCCCCCCCCCCCCCC)COP(=O)([O-])O[C@@H]1[C@H](O)[C@H](O)[C@@H](OP(=O)([O-])[O-])[C@H](OP(=O)([O-])[O-])[C@H]1O
- ATP [ATP(4−)]: CHEBI:30616; formula C10H12N5O13P3, charge -4; SMILES Nc1ncnc2c1ncn2[C@@H]1O[C@H](COP(=O)([O-])OP(=O)([O-])OP(=O)([O-])[O-])[C@@H](O)[C@H]1O
Right side:
- 1-octadecanoyl-2-(5Z,8Z,11Z,14Z-eicosatetraenoyl)-sn-glycero-3-phospho-(1D-myo-inositol 3,4,5-triphosphate) [1-stearoyl-2-arachidonoyl-sn-glycero-3-phospho-(1D-myo-inositol 3,4,5-triphosphate)(7−)]: CHEBI:83243; formula C47H79O22P4, charge -7; SMILES CCCCC/C=C\C/C=C\C/C=C\C/C=C\CCCC(=O)O[C@H](COC(=O)CCCCCCCCCCCCCCCCC)COP(=O)([O-])O[C@H]1[C@H](O)[C@@H](OP(=O)([O-])[O-])[C@H](OP(=O)([O-])[O-])[C@@H](OP(=O)([O-])[O-])[C@H]1O
- ADP [ADP(3−)]: CHEBI:456216; formula C10H12N5O10P2, charge -3; SMILES Nc1ncnc2c1ncn2[C@@H]1O[C@H](COP(=O)([O-])OP(=O)([O-])[O-])[C@@H](O)[C@H]1O
- H(+) [hydron]: CHEBI:15378; formula H, charge 1; SMILES [H+]
Reaction SMILES (left to right): CCCCC/C=C\C/C=C\C/C=C\C/C=C\CCCC(=O)O[C@H](COC(=O)CCCCCCCCCCCCCCCCC)COP(=O)([O-])O[C@@H]1[C@H](O)[C@H](O)[C@@H](OP(=O)([O-])[O-])[C@H](OP(=O)([O-])[O-])[C@H]1O.NC1=NC=NC2=C1N=CN2[C@@H]1O[C@H](COP(=O)([O-])OP(=O)([O-])OP(=O)([O-])[O-])[C@@H](O)[C@H]1O>>CCCCC/C=C\C/C=C\C/C=C\C/C=C\CCCC(=O)O[C@H](COC(=O)CCCCCCCCCCCCCCCCC)COP(=O)([O-])O[C@H]1[C@H](O)[C@@H](OP(=O)([O-])[O-])[C@H](OP(=O)([O-])[O-])[C@@H](OP(=O)([O-])[O-])[C@H]1O.NC1=NC=NC2=C1N=CN2[C@@H]1O[C@H](COP(=O)([O-])OP(=O)([O-])[O-])[C@@H](O)[C@H]1O.[H+]
Status: approved, chemically balanced.

Enzymes curated in Swiss-Prot (12 proteins, 4 organisms):
- Bos taurus (Bovine): PIK3CA, Phosphatidylinositol 4,5-bisphosphate 3-kinase catalytic subunit alpha isoform (P32871; physiological direction left-to-right; by similarity)
- Homo sapiens (Human): PIK3CD, Phosphatidylinositol 4,5-bisphosphate 3-kinase catalytic subunit delta isoform (O00329; physiological direction left-to-right; curator inference; PMID:15135396); PIK3CA, Phosphatidylinositol 4,5-bisphosphate 3-kinase catalytic subunit alpha isoform (P42336; physiological direction left-to-right; curator inference; PMID:15135396); PIK3CB, Phosphatidylinositol 4,5-bisphosphate 3-kinase catalytic subunit beta isoform (P42338; physiological direction left-to-right; curator inference; PMID:15135396); IPMK, Inositol polyphosphate multikinase (Q8NFU5; curator inference; PMID:28882892, PMID:30420721)
- Mus musculus (Mouse): Pik3cd, Phosphatidylinositol 4,5-bisphosphate 3-kinase catalytic subunit delta isoform (O35904; physiological direction left-to-right; by similarity); Pik3ca, Phosphatidylinositol 4,5-bisphosphate 3-kinase catalytic subunit alpha isoform (P42337; physiological direction left-to-right; by similarity); Ipmk, Inositol polyphosphate multikinase (Q7TT16; by similarity); Pik3cb, Phosphatidylinositol 4,5-bisphosphate 3-kinase catalytic subunit beta isoform (Q8BTI9; physiological direction left-to-right; by similarity)
- Rattus norvegicus (Rat): Pik3ca, Phosphatidylinositol 4,5-bisphosphate 3-kinase catalytic subunit alpha isoform (A0A0G2K344; physiological direction left-to-right; by similarity); Ipmk, Inositol polyphosphate multikinase (Q99NI4; by similarity); Pik3cb, Phosphatidylinositol 4,5-bisphosphate 3-kinase catalytic subunit beta isoform (Q9Z1L0; physiological direction left-to-right; by similarity)

Literature: PMID:15135396

These participants make up RHEA:43396: 1-octadecanoyl-2-(5Z,8Z,11Z,14Z)-eicosatetraenoyl-sn-glycero-3-phospho-1D-myo-inositol 4,5-bisphosphate + ATP = 1-octadecanoyl-2-(5Z,8Z,11Z,14Z-eicosatetraenoyl)-sn-glycero-3-phospho-(1D-myo-inositol 3,4,5-triphosphate) + ADP + H(+)
Gene Ontology function: GO:0046934 1-phosphatidylinositol-4,5-bisphosphate 3-kinase activity
Specific form of: a 1,2-diacyl-sn-glycero-3-phospho-(1D-myo-inositol-4,5-bisphosphate) + ATP = a 1,2-diacyl-sn-glycero-3-phospho-(1D-myo-inositol-3,4,5-trisphosphate) + ADP + H(+) (RHEA:21292)
